Ligand: galangin
Type: natural product

Targets:
A1 receptor [Adora1] (antagonist; pKi 6.1; rat; PMID 8691424)
A2A receptor [ADORA2A] (antagonist; pKi 6.0; human; PMID 8691424)
A3 receptor [ADORA3] (antagonist; pKi 5.5; human; PMID 8691424)
TRPC5 [TRPC5] (channel blocker; pKi 6.3; human; PMID 26565375)